2,3-Ene acid (cpd08627) in ModelSEED biochemistry

formula C3H3O2R, charge 0, mass 71.0; SMILES */C=C/C(=O)O

Synonyms: a (2E)-unsaturated fatty acid; a trans-2-unsaturated fatty acid; an alpha,beta-unsaturated fatty acid

KEGG C11823; MetaCyc CPD-24906

Formed in:
- alpha-Amino acid <=> NH3 + 2,3-Ene acid (rxn04138, EC 4.3.1.10, 4.3.1.23)
Consumed in:
- ATP + 2,3-Ene acid + ACP <=> PPi + AMP (rxn58340)
- ATP + 2,3-Ene acid <=> PPi + a (2E)-unsaturated fatty acyl-adenylate (rxn59850)